3-deoxy-D-manno-octulosonate biosynthesis in Acinetobacter baylyi (strain ATCC 33305 / BD413 / ADP1)

Class: Carbohydrate biosynthesis

Sub-pathway: 3-deoxy-D-manno-octulosonate from D-ribulose 5-phosphate
Step 2 of 3: 2-dehydro-3-deoxyphosphooctonate aldolase, gene kdsA (ACIAD2002), UniProt Q6FAT8, EC 2.5.1.55
  D-arabinose 5-phosphate + phosphoenolpyruvate + H2O = 3-deoxy-alpha-D-manno-2-octulosonate-8-phosphate + phosphate [RHEA:14053]
  Location: Cytoplasm
  Evidence for the pathway: by sequence model
